A lipid-related gene of Arabidopsis thaliana (LIPID MAPS Proteome Database).

GO function: lipid binding (IEA); peptidase activity (IEA)
GO process: lipid transport (IEA)
GO component: anchored component of membrane (TAS)
Domains: Bifunctional inhibitor/plant lipid transfer protein/seed storage helical domain; Plant lipid transfer protein/Par allergen

Together, these records describe AT4G14815, bifunctional inhibitor/lipid-transfer protein/seed storage 2S albumin-like protein (Arabidopsis thaliana).